Organism: Vibrio parahaemolyticus serotype O3:K6 (strain RIMD 2210633)

Sub-pathway: (S)-tetrahydrodipicolinate from L-aspartate
Step 4 of 4: 4-hydroxy-tetrahydrodipicolinate reductase, gene dapB (VP0469), UniProt Q87SF5, EC 1.17.1.8
  (S)-2,3,4,5-tetrahydrodipicolinate + NAD(+) + H2O = (2S,4S)-4-hydroxy-2,3,4,5-tetrahydrodipicolinate + NADH + H(+) [RHEA:35323]
  (S)-2,3,4,5-tetrahydrodipicolinate + NADP(+) + H2O = (2S,4S)-4-hydroxy-2,3,4,5-tetrahydrodipicolinate + NADPH + H(+) [RHEA:35331]
  Location: Cytoplasm
  Evidence for the pathway: by sequence model

Sub-pathway: LL-2,6-diaminopimelate from (S)-tetrahydrodipicolinate (succinylase route)
Step 3 of 3: Succinyl-diaminopimelate desuccinylase, gene dapE (VP2269), UniProt Q87MI6, EC 3.5.1.18
  N-succinyl-(2S,6S)-2,6-diaminopimelate + H2O = (2S,6S)-2,6-diaminopimelate + succinate [RHEA:22608]
  Cofactors: Zn(2+), Co(2+)
  Evidence for the pathway: by sequence model

Sub-pathway: DL-2,6-diaminopimelate from LL-2,6-diaminopimelate
Step 1 of 1: Diaminopimelate epimerase, gene dapF (VP2983), UniProt Q87KJ4, EC 5.1.1.7
  (2S,6S)-2,6-diaminopimelate = meso-2,6-diaminopimelate [RHEA:15393]
  Location: Cytoplasm
  Function: Catalyzes the stereoinversion of LL-2,6-diaminopimelate (L,L-DAP) to meso-diaminopimelate (meso-DAP), a precursor of L-lysine and an essential component of the bacterial peptidoglycan.
  Evidence for the pathway: by sequence model

Pathway: L-lysine biosynthesis via DAP pathway (amino-acid biosynthesis) in Vibrio parahaemolyticus serotype O3:K6 (strain RIMD 2210633).
